alpha-Terthienyl
KEGG compound C08460
Also called: Terthiophene

Properties:
  Formula: C12H8S3
  Exact mass: 247.9788
  Mol weight: 248.39

Cross-references:
  CAS: 1081-34-1
  PubChem: 10653
  KNApSAcK: C00001294
  NIKKAJI: J102.960F
